Compound: (alphaS,betaS)-alpha-Ethyl-alpha-(4-methoxyphenyl)-beta-phenyl-2-pyridineethanol
KEGG compound C15458

Properties
Formula: C22H23NO2
Exact mass: 333.1729
Mol weight: 333.4235

Cross-references
PubChem: 17396455
ChEBI: 79955
NIKKAJI: J2.794.491D
